Cobalamin regulon
Shewanella frigidimarina NCIMB 400, RegPrecise 3

Biological process: Cobalamin biosynthesis
Effector: Adenosylcobalamin
Regulator family: RF00174
Regulog: Cobalamin - Shewanellaceae
Regulator type: RNA regulatory element
Size: 8 genes in 2 operons
Method: comparative genomics reconstruction; positions are relative to the first gene's start codon

Regulated operons:
Operon btuD-btuC-cobT-cobS-cobU-cbiP-btuR
  Element: ATCTGCGTCGTAACC... at -211 (score 43.4)
  btuD (Sfri_0874): Vitamin B12 ABC transporter, ATPase component BtuD
  btuC (Sfri_0875): Vitamin B12 ABC transporter, permease component BtuC
  cobT (Sfri_0876): Nicotinate-nucleotide--dimethylbenzimidazole phosphoribosyltransferase (EC 2.4.2.21)
  cobS (Sfri_0877): Cobalamin synthase
  cobU (Sfri_0878): Adenosylcobinamide-phosphate guanylyltransferase (EC 2.7.7.62)
  cbiP (Sfri_0879): Cobyric acid synthase
  btuR (Sfri_0880): Cob(I)alamin adenosyltransferase (EC 2.5.1.17)
Operon btuB
  Element: TAATAGTCAATCTTT... at -354 (score 72.4)
  btuB (Sfri_0824): Outer membrane vitamin B12 receptor BtuB
